# dmsABC

Organism: Escherichia coli K-12 MG1655
Source: RegulonDB 14.5
Location: 940959-944896, forward strand
Promoter sequences: the transcription start is the capital letter

Genes in order:
1. dmsA (b0894): dimethyl sulfoxide reductase subunit A
2. dmsB (b0895): dimethyl sulfoxide reductase subunit B
3. dmsC (b0896): dimethyl sulfoxide reductase subunit C

Transcription units:
- dmsA, dmsB, dmsC, from promoter dmsAp2, start -81 from dmsA, sequence ctttcgagtgaaaatctacctatctctttgattttcaaattattcgatgtatacaagcctAtatagcgaactgctatagaa; repressed by IHF, ModE-molybdate. Unrated evidence, PMID 3062312, 7961411, 8576043, 11287152.
- dmsA, dmsB, dmsC; activated by [2Fe-2S] cluster. Weak evidence, PMID 37026477.
- dmsC, from promoter dmsCp (sigma70), start -76 from dmsC, sequence catggcgatctggcggccgttgcgccgttgccgcgagctcactttaccaaaccgaatattGtgatcaaacccaatgccaat. Weak evidence, PMID 30536863.
- dmsA, dmsB, dmsC, from promoter dmsAp1 (sigma70), start -136 from dmsA, sequence ttttgtctccctttgataccgaacaataattactcctcacttacacgtaatactactttcGagtgaaaatctacctatctc; activated by FNR; repressed by NarL-phosphorylated, Fis. Unrated evidence, PMID 3062312, 7961411, 8576043, 11287152, 23820558.
